A compound

Properties
* Formula: C30H32O9
* Exact mass: 536.2046
* Mol weight: 536.5697

Classification
* Phytochemical compounds > Phenylpropanoids > Lignans > Lignans

The compound described above: Schisantherin A
KEGG compound C10881
Also called: Gomisin C

Cross-references
* CAS: 58546-56-8
* PubChem: 13064
* ChEBI: 9048
* KNApSAcK: C00002625
* 3DMET: B04185
* NIKKAJI: J305.297D
